all-trans-4-oxoretinol + NAD(+) = all-trans-4-oxoretinal + NADH + H(+)
Rhea reaction RHEA:60632

Left side:
- all-trans-4-oxoretinol: CHEBI:44597; formula C20H28O2, charge 0; SMILES CC1=C(/C=C/C(C)=C/C=C/C(C)=C/CO)C(C)(C)CCC1=O
- NAD(+) [NAD(1−)]: CHEBI:57540; formula C21H26N7O14P2, charge -1; SMILES NC(=O)c1ccc[n+]([C@@H]2O[C@H](COP(=O)([O-])OP(=O)([O-])OC[C@H]3O[C@@H](n4cnc5c(N)ncnc54)[C@H](O)[C@@H]3O)[C@@H](O)[C@H]2O)c1
Right side:
- all-trans-4-oxoretinal: CHEBI:139347; formula C20H26O2, charge 0; SMILES CC1=C(/C=C/C(C)=C/C=C/C(C)=C/C=O)C(C)(C)CCC1=O
- NADH [NADH(2−)]: CHEBI:57945; formula C21H27N7O14P2, charge -2; SMILES NC(=O)C1=CN([C@@H]2O[C@H](COP(=O)([O-])OP(=O)([O-])OC[C@H]3O[C@@H](n4cnc5c(N)ncnc54)[C@H](O)[C@@H]3O)[C@@H](O)[C@H]2O)C=CC1
- H(+) [hydron]: CHEBI:15378; formula H, charge 1; SMILES [H+]
Reaction SMILES (left to right): CC1=C(/C=C/C(C)=C/C=C/C(C)=C/CO)C(C)(C)CCC1=O.NC(=O)C1=CC=C[N+]([C@@H]2O[C@H](COP(=O)([O-])OP(=O)([O-])OC[C@H]3O[C@@H](N4C=NC5=C4N=CN=C5N)[C@H](O)[C@@H]3O)[C@@H](O)[C@H]2O)=C1>>[H]C(=O)/C=C(C)/C=C/C=C(C)/C=C/C1=C(C)C(=O)CCC1(C)C.NC(=O)C1=CN([C@@H]2O[C@H](COP(=O)([O-])OP(=O)([O-])OC[C@H]3O[C@@H](N4C=NC5=C4N=CN=C5N)[C@H](O)[C@@H]3O)[C@@H](O)[C@H]2O)C=CC1.[H+]
Status: approved, chemically balanced.
Gene Ontology function: GO:0004022 alcohol dehydrogenase (NAD+) activity
Specific form of: a primary alcohol + NAD(+) = an aldehyde + NADH + H(+) (RHEA:10736)

Enzymes curated in Swiss-Prot (6 proteins, 5 organisms):
- Homo sapiens (Human): ADH1B, Alcohol dehydrogenase 1B (P00325; experimental; PMID:15369820); ADH7, All-trans-retinol dehydrogenase [NAD(+)] ADH7 (P40394; physiological direction right-to-left; experimental; PMID:15369820)
- Mus musculus (Mouse): Adh7, All-trans-retinol dehydrogenase [NAD(+)] ADH7 (Q64437; physiological direction right-to-left; by similarity)
- Pan troglodytes (Chimpanzee): ADH1B, Alcohol dehydrogenase 1B (Q5R1W2; by similarity)
- Papio hamadryas (Hamadryas baboon): ADH1B, Alcohol dehydrogenase 1B (P14139; by similarity)
- Rattus norvegicus (Rat): Adh7, All-trans-retinol dehydrogenase [NAD(+)] ADH7 (P41682; physiological direction right-to-left; by similarity)

Literature: PMID:15369820
